Organism: Homo sapiens

Ligands in cell-cell communication lists:
- RSPO4 (R-spondin-4): listed by ICELLNET (via LIANA), LIANA consensus

Receptor: LGR4+LRP5